SLC25A4: pathway-derived functional interactions
Reactome functional interaction network. Organism: Homo sapiens.

- SLC25A4 is functionally linked, without direction, to [same complex, shared input] ARL2, ARL2BP.